sphingomyelin phosphodiesterase D
Rhea reaction RHEA:20984

Enzyme classification: EC 3.1.4.41, sphingomyelin phosphodiesterase D
Equation: a sphingomyelin + H2O = an N-acylsphing-4-enine 1-phosphate + choline + H(+)
Left side:
- a sphingomyelin [sphingomyelin d18:1]: CHEBI:17636; formula C24H48N2O6PR, charge 0; SMILES *C(=O)N[C@@H](COP(=O)([O-])OCC[N+](C)(C)C)[C@H](O)/C=C/CCCCCCCCCCCCC
- H2O [water]: CHEBI:15377; formula H2O, charge 0; SMILES O
Right side:
- an N-acylsphing-4-enine 1-phosphate [N-acylsphingosine 1-phosphate(2−)]: CHEBI:57674; formula C19H35NO6PR, charge -2; SMILES *C(=O)N[C@@H](COP(=O)([O-])[O-])[C@H](O)/C=C/CCCCCCCCCCCCC
- choline: CHEBI:15354; formula C5H14NO, charge 1; SMILES C[N+](C)(C)CCO
- H(+) [hydron]: CHEBI:15378; formula H, charge 1; SMILES [H+]
Reaction SMILES (left to right): *C(=O)N[C@@H](COP(=O)([O-])OCC[N+](C)(C)C)[C@H](O)/C=C/CCCCCCCCCCCCC.[H]O[H]>>*C(=O)N[C@@H](COP(=O)([O-])[O-])[C@H](O)/C=C/CCCCCCCCCCCCC.C[N+](C)(C)CCO.[H+]
Status: approved, chemically balanced.
Gene Ontology function: GO:0050290 sphingomyelin phosphodiesterase D activity
Cross-references: MetaCyc SPHINGOMYELIN-PHOSPHODIESTERASE-D-RXN; KEGG R02542

Enzymes curated in Swiss-Prot (10 proteins, 10 organisms):
- Aspergillus flavus (strain ATCC 200026 / FGSC A1120 / IAM 13836 / NRRL 3357 / JCM 12722 / SRRC 167): AFLA_004420, Sphingomyelinase D (B8NQ51; experimental; PMID:24223912)
- Corynebacterium pseudotuberculosis: pld, Phospholipase D (P20626; experimental; PMID:14732720, PMID:2403529)
- Ajellomyces capsulatus (strain G186AR / H82 / ATCC MYA-2454 / RMSCC 2432) (Darling's disease fungus) (Histoplasma capsulatum): HCBG_06705, Sphingomyelinase D (C0NUU1; by similarity)
- Arcanobacterium haemolyticum (strain ATCC 9345 / DSM 20595 / CCM 5947 / CCUG 17215 / LMG 16163 / NBRC 15585 / NCTC 8452 / 11018): pld, Phospholipase D (Q59121; by similarity)
- Coccidioides immitis (strain RS) (Valley fever fungus): CIMG_06182, Sphingomyelinase D (J3K844; by similarity)
- Corynebacterium ulcerans: pld, Phospholipase D (Q59332; by similarity)
- Paracoccidioides brasiliensis (strain Pb03): PABG_02293, Sphingomyelinase D (C0S3M9; by similarity)
- Trichophyton mentagrophytes (strain ATCC MYA-4681 / CBS 112371) (Arthroderma benhamiae): ARB_01728, Sphingomyelinase D (D4AZV8; by similarity)
- Trichophyton rubrum (strain ATCC MYA-4607 / CBS 118892) (Athlete's foot fungus): TERG_01406, Sphingomyelinase D (F2SCC4; by similarity)
- Uncinocarpus reesii (strain UAMH 1704) (Gymnoascus siglerae): UREG_04748, Sphingomyelinase D (C4JUE5; by similarity)

Literature: PMID:24223912, PMID:5543581, PMID:622164, PMID:14732720
